NADPH(4-) (Homo sapiens): relations recorded in HumanCyc
These relations were computed from reaction records, so a cited paper may support only one of the underlying steps.

NADPH(4-) is produced from (S)-NADPHX(4-).
NADPH(4-) is used to produce (R)-NADPHX(4-); (S)-NADPHX(4-); 2-hydro-beta-NADP(4-); NADH(2-) [PMID 2005110, 8616157, 10673423, 31462775, 34155914]; NADP(3-) [PMID 2005110, 8616157, 10673423, 31462775, 34155914]; hydrogenphosphate.
NADPH(4-) reacts with NAD(1-) [PMID 2005110, 8616157, 10673423, 31462775, 34155914]; water.